Organism: Homo sapiens
Source: PhosphoSitePlus regulatory sites

Modified sites with a known effect (2):
- S19 phosphorylation: TPSGSRMsAEASARP | function: intracellular localization | process: cytoskeletal reorganization | note: accumulation at spindle poles, required for central spindle assembly | PMID 23547029
- S179 phosphorylation: SASAGELsSSEPSTP | function: protein stabilization; molecular association, regulation; intracellular localization | process: cell cycle regulation; carcinogenesis, induced; apoptosis, inhibited; transcription, altered | note: induce AR stabilization and nuclear translocation/accumulation; inhibits dynactin 1 interaction with microtubules | PMID 20679239; 23661607

Protein: DCTN1 (dynactin subunit 1)
Protein type: Microtubule-binding; Motility/polarity/chemotaxis; Motor
UniProt: Q14203
